BioModels BIOMD0000000354: Abell2011_CalciumSignaling_WithoutAdaptation

Organism: Drosophila
Publication: PMID 21844332
Annotated as: GO:0019722

This model is from the article:
Parallel adaptive feedback enhances reliability of the Ca2+ signaling system.
Abell E, Ahrends R, Bandara S, Park BO, Teruel MN. Proc Natl Acad Sci U S A. 2011 Aug 15. 21844332 ,
Abstract:
Despite large cell-to-cell variations in the concentrations of individual signaling proteins, cells transmit signals correctly. This phenomenon raises the question of what signaling systems do to prevent a predicted high failure rate. Here we combine quantitative modeling, RNA interference, and targeted selective reaction monitoring (SRM) mass spectrometry, and we show for the ubiquitous and fundamental calcium signaling system that cells monitor cytosolic and endoplasmic reticulum (ER) Ca(2+) levels and adjust in parallel the concentrations of the store-operated Ca(2+) influx mediator stromal interaction molecule (STIM), the plasma membrane Ca(2+) pump plasma membrane Ca-ATPase (PMCA), and the ER Ca(2+) pump sarco/ER Ca(2+)-ATPase (SERCA). Model calculations show that this combined parallel regulation in protein expression levels effectively stabilizes basal cytosolic and ER Ca(2+) levels and preserves receptor signaling. Our results demonstrate that, rather than directly controlling the relative level of signaling proteins in a forward regulation strategy, cells prevent transmission failure by sensing the state of the signaling pathway and using multiple parallel adaptive feedbacks.
Note:
There are two models described in the paper to simulate basal and receptor stimulated Ca 2+ signaling. 1) No adaptive feedback (this model: MODEL1108050000) and 2) with three slow adaptive feedback loops (MODEL1108050001).

Compartments: cytosol (size 1) GO:0005829; Outside (size 1) GO:0005576; ER_store (size 1) GO:0005783; mito (size 1) GO:0005739

Species
- CaI [cytosol]: initial 0.05; CHEBI:29108; KEGG C00076
- IP3 [cytosol]: initial 0; CHEBI:16595; KEGG C01255
- g [cytosol]: initial 0.002; GO:0019855
- CaO [Outside]: initial 1000; CHEBI:29108; KEGG C00076
- CaS [ER_store]: initial 2; CHEBI:29108; KEGG C00076
- CaM [mito]: initial 0; CHEBI:29108; KEGG C00076

Reactions
1. PLC: Receptor and Ca2+ regulated IP3 production: (nothing) => IP3 [cytosol]
   modifier: CaI [cytosol] (raises the rate)
   rate = R * CaI
   GO:0032959
2. SERCA: Pumps Ca2+ into ER Ca2+ stores: CaI [cytosol] => CaS [ER_store]
   rate = B * CaI^2 / (CaI^2 + k2^2)
   GO:0060401
3. IP3R: IP3 and Ca2+ regulated Ca2+ channel,  plus leak: CaS [ER_store] => CaI [cytosol]
   modifiers: g [cytosol] (lowers the rate), IP3 [cytosol] (raises the rate)
   rate = (1 - mwc714c217_c8fd_4024_912c_681cd6931f59) * (L + (1 - g) * A * IP3^2 / (IP3^2 + kIP3R^2) * CaI^2 / (CaI^2 + mw78dd80b8_e003_4c62_81d1_547d001767af^2)) * CaS
   GO:0051209
4. IP3 phosphatase:  Degradation of IP3: IP3 [cytosol] => (nothing)
   rate = D * IP3
   GO:0032961
5. Inhibition of IP3R (mechanism not well understood): (nothing) => g [cytosol]
   modifier: CaI [cytosol] (raises the rate)
   rate = E * CaI^4 / (CaI^4 + mwf998b218_be11_4aa4_81ae_41141861fb42^4) * (1 - g)
   GO:0031586
6. Recovery of IP3R from Ca2+ iinhibition when Ca2+ drops: g [cytosol] => (nothing)
   rate = F * g
   GO:0031587
7. Regulation of Orai by STIM, plus leak: (nothing) => CaI [cytosol]
   modifier: CaS [ER_store] (lowers the rate)
   rate = mw004dcb62_da5f_41c7_a7bd_033574894f48 * (PMleak + kSTIM^8 / (CaS^8 + kSTIM^8))
   GO:0032234
8. PMCA:  Pumps Ca2+ across PM out of cell: CaI [cytosol] => (nothing)
   rate = mwd21d3f76_d133_4053_8e44_02a538657e0a * CaI^2 / (CaI^2 + mw3a93c3a6_623a_44fe_84e9_a47823defd1f^2)
   GO:0006816
9. UniporterFromCytosol: CaI [cytosol] => CaM [mito]
   rate = mw886be93a_22c7_4966_a1fa_113afd832ae3 * CaI^4 / (CaI^4 + mwc8d6bdb5_59d4_43fa_b96d_7426f4857e0d^4)
   GO:0006851
10. MitoToCytosol: CaM [mito] => CaI [cytosol]
   rate = mwd90ce3ea_f8d5_4f0a_8093_e39a2d3dbf33 * CaM / (CaM + 0.01)
   GO:0006851
11. ERtoMito: CaS [ER_store] => CaM [mito]
   modifiers: CaI [cytosol] (raises the rate), g [cytosol] (lowers the rate), IP3 [cytosol] (raises the rate)
   rate = mwc714c217_c8fd_4024_912c_681cd6931f59 * (L + (1 - g) * A * IP3^2 / (IP3^2 + kIP3R^2) * CaI^2 / (CaI^2 + mw78dd80b8_e003_4c62_81d1_547d001767af^2)) * CaS
   GO:0006889, GO:0006851

Parameters
A (IP3R) = 3; B (SERCA) = 0.266; D (IP3degradation) = 2; E (IP3Rinhibition) = 5; F (IP3Rrecovery) = 0.018; k2 (kSERCA) = 0.175; L (ERleak) = 0.01; R = 1; kIP3R = 0.175; PMleak = 0.0346; kSTIM = 1; mw004dcb62_da5f_41c7_a7bd_033574894f48 (STIM) = 0.02
mw78dd80b8_e003_4c62_81d1_547d001767af (kIP3Rca) = 0.13; mw3a93c3a6_623a_44fe_84e9_a47823defd1f (kPMCA) = 0.2; mwd21d3f76_d133_4053_8e44_02a538657e0a (PMCA) = 0.013; mwf998b218_be11_4aa4_81ae_41141861fb42 (kG) = 1; mwc714c217_c8fd_4024_912c_681cd6931f59 (DirTransf) = 0.03; mwd90ce3ea_f8d5_4f0a_8093_e39a2d3dbf33 (MitNaCaEx) = 0.005; mw886be93a_22c7_4966_a1fa_113afd832ae3 (UniPort) = 0.03; mwc8d6bdb5_59d4_43fa_b96d_7426f4857e0d (kUniP) = 0.6